# ESR1 (estrogen receptor 1) (part 1 of 2)

Organism: Homo sapiens
Source: OmniPath curated transcription factor targets

Targets, with the resources that list them (859):
- TAF9: HTRIdb; PMID 18414489
- RCAN1 (regulator of calcineurin 1): DoRothEA, HTRIdb, PAZAR; PMID 18414489
- BLM: CollecTRI, DoRothEA, PAZAR, TRRUST; PMID 17268063
- KIAA0513: DoRothEA, HTRIdb, PAZAR; PMID 18414489
- TFF3: DoRothEA, HTRIdb, PAZAR; PMID 18414489
- CHPF: HTRIdb; PMID 18414489
- SEPTIN1: HTRIdb; PMID 18414489
- SCGB1D2: ENCODE-proximal
- MAP6D1: ENCODE-proximal, HTRIdb; PMID 18414489
- DCUN1D2 (defective in cullin neddylation 1 domain containing 2): HTRIdb; PMID 18414489
- INSIG1: HTRIdb; PMID 18414489
- PISD (phosphatidylserine decarboxylase): DoRothEA, HTRIdb, PAZAR; PMID 18414489
- NASP: HTRIdb; PMID 18414489
- CARD10: DoRothEA, ENCODE-proximal, JASPAR, PAZAR
- MIDEAS: DoRothEA, ENCODE-proximal, HTRIdb, PAZAR, ReMap; PMID 18414489
- TXNIP: HTRIdb; PMID 18414489
- P2RX4: DoRothEA, HTRIdb, PAZAR; PMID 18414489
- ASB2: DoRothEA, ENCODE-proximal, HOCOMOCO, JASPAR, PAZAR
- ECE1 (endothelin converting enzyme 1): DoRothEA, HTRIdb, PAZAR, ReMap; PMID 18414489
- DHRS3 (dehydrogenase/reductase 3): DoRothEA, HTRIdb, PAZAR; PMID 18414489
- FAM174C: HTRIdb; PMID 18414489
- VGLL4: DoRothEA, ENCODE-proximal, PAZAR, ReMap
- TTC33: HTRIdb; PMID 18414489
- GEM: HTRIdb; PMID 18414489
- SVIL: DoRothEA, HOCOMOCO, HTRIdb, JASPAR, PAZAR, ReMap; PMID 18414489
- HES1: CollecTRI, DoRothEA, ENCODE-proximal, ExTRI, HTRIdb, PAZAR; PMID 19039095, 18414489
- PRICKLE2: DoRothEA, HTRIdb, PAZAR, ReMap; PMID 18414489
- MEPCE: HTRIdb; PMID 18414489
- PRR11: HTRIdb; PMID 18414489
- ASB13: DoRothEA, ENCODE-proximal, HTRIdb, PAZAR; PMID 18414489
- SLC1A4: DoRothEA, HTRIdb, PAZAR; PMID 18414489
- AMMECR1: DoRothEA, HTRIdb, PAZAR; PMID 18414489
- CACNG4: DoRothEA, HTRIdb, PAZAR, ReMap; PMID 18414489
- CACNA1C: DoRothEA, HTRIdb, PAZAR; PMID 18414489
- ACADVL: ENCODE-proximal
- CCNA2 (cyclin A2): CollecTRI, DoRothEA, ExTRI, TRRUST; PMID 15217513, 17681750
- RHEB: DoRothEA, HTRIdb, PAZAR; PMID 18414489
- ZNF3: ENCODE-proximal
- RAB29: ENCODE-proximal
- DCP1B: HTRIdb; PMID 18414489
- KRT37: DoRothEA, ENCODE-proximal, KEGG, PAZAR
- CEACAM3: CollecTRI, DoRothEA, DoRothEA-A, HTRI, HTRIdb, PAZAR; PMID 20034404
- SLC26A3: HTRIdb; PMID 18414489
- CENPN: HTRIdb; PMID 18414489
- LCN8: ENCODE-proximal
- TSLIG2: HTRIdb; PMID 18414489
- ARRDC5 (arrestin domain containing 5): DoRothEA, ENCODE-proximal, PAZAR
- HOXA1: CollecTRI, DoRothEA, HTRI, HTRIdb; PMID 20034404
- ANGPTL6 (angiopoietin like 6): ENCODE-proximal
- AGPAT2 (1-acylglycerol-3-phosphate O-acyltransferase 2): DoRothEA, ENCODE-proximal, PAZAR
- SEC62: HTRIdb; PMID 18414489
- TACSTD2: ENCODE-proximal
- SERPINA6: DoRothEA, ENCODE-proximal, PAZAR
- HES2: ENCODE-proximal
- HTRA2: CollecTRI, DoRothEA, TRRUST; PMID 21486948
- SQLE: HTRIdb; PMID 18414489
- CYP2B6: CollecTRI, ExTRI, HTRIdb; PMID 20079471, 22484313, 18414489
- ZNF703: DoRothEA, HTRIdb, PAZAR; PMID 18414489
- ITPA: CollecTRI, DoRothEA, HTRI, HTRIdb; PMID 20034404
- PRLR: CollecTRI, DoRothEA, ExTRI, GEREDB, HTRIdb, NTNU.Curated, PAZAR, ReMap; PMID 16651265, 16705189, 18414489
- CDKN1B: CollecTRI, DoRothEA, ExTRI, PAZAR, TRRUST; PMID 17163418, 17681750
- GADD45B: DoRothEA, HTRIdb, RegNetwork, TRED; PMID 18414489
- GPS1: HTRIdb; PMID 18414489
- EDN1: CollecTRI, DoRothEA, ENCODE-proximal, GEREDB, HTRIdb, PAZAR; PMID 10432218, 18414489
- EFEMP1: DoRothEA, HTRIdb, PAZAR; PMID 18414489
- MCM7: HTRIdb; PMID 18414489
- CALB1: KEGG
- CEP72: DoRothEA, HTRIdb, PAZAR; PMID 18414489
- COL5A2: HTRIdb; PMID 18414489
- BRIP1: DoRothEA, HTRIdb, PAZAR, ReMap; PMID 18414489
- P2RY6: DoRothEA, HTRIdb, PAZAR; PMID 18414489
- PRKAG2: DoRothEA, HTRIdb, PAZAR, ReMap; PMID 18414489
- PPM1J: DoRothEA, ENCODE-proximal, PAZAR
- ABCG2: CollecTRI, DoRothEA, ExTRI, NTNU.Curated, PAZAR, TRRUST; PMID 10342828, 14973083, 15695404, 17878748, 19967559, 20705611, 22098950, 23592396 and 1 more
- ESPN: ENCODE-proximal
- FBLN1: CollecTRI, DoRothEA, ENCODE-proximal, ExTRI, GEREDB, PAZAR, RegNetwork, TRED; PMID 11850827, 15528301
- KAZN: DoRothEA, ENCODE-proximal, PAZAR, ReMap
- FOXC1: CollecTRI, DoRothEA, DoRothEA-A, HTRIdb, IntAct, PAZAR; PMID 18414489, 25303530
- GPRC5A: DoRothEA, HTRIdb, PAZAR; PMID 18414489
- POLE: HTRIdb; PMID 18414489
- SPATA2: CollecTRI, DoRothEA, DoRothEA-A, HTRI, HTRIdb, PAZAR; PMID 20034404
- AXDND1: ENCODE-proximal
- TUBA4A (tubulin alpha 4a): HTRIdb; PMID 18414489
- AVP: CollecTRI, DoRothEA, ExTRI, PAZAR, RegNetwork, TRED, TRRUST; PMID 11089536
- H3-3B: ENCODE-proximal
- ABHD11: DoRothEA, ENCODE-proximal, PAZAR
- ERH (ERH mRNA splicing and mitosis factor): HTRIdb; PMID 18414489
- KRT19: CollecTRI, DoRothEA, DoRothEA-A, ENCODE-proximal, ExTRI, HTRIdb, KEGG, PAZAR, ReMap, RegNetwork, TRED, TRRUST; PMID 11026574, 18414489
- RNF32: HTRIdb; PMID 18414489
- CHAT: CollecTRI, DoRothEA, PAZAR, TRRUST; PMID 10037443
- P2RX2: DoRothEA, HTRIdb, PAZAR; PMID 18414489
- ZNF750: HTRIdb; PMID 18414489
- VCAN: DoRothEA, HTRIdb, PAZAR; PMID 18414489
- B4GALNT4 (beta-1,4-N-acetyl-galactosaminyltransferase 4): HTRIdb; PMID 18414489
- YPEL3: HTRIdb; PMID 18414489
- MREG: DoRothEA, HTRIdb, PAZAR; PMID 18414489
- IER3: DoRothEA, ENCODE-proximal, HTRIdb, PAZAR; PMID 18414489
- SLC16A3: DoRothEA, ENCODE-proximal, PAZAR
- ZNF462: DoRothEA, HTRIdb, PAZAR, ReMap; PMID 18414489
- CDT1: HTRIdb; PMID 18414489
- ESR2: CollecTRI, DoRothEA, ExTRI, HTRIdb, PAZAR; PMID 11014241, 11566442, 11781824, 14754635, 15207704, 15833885, 18593897, 20193744 and 5 more
- ZFHX3: CollecTRI, DoRothEA, DoRothEA-A, ExTRI, HTRIdb, PAZAR, ReMap, TRRUST; PMID 18414489, 21367855
- CCNG2: CollecTRI, DoRothEA, ExTRI, HTRI, HTRIdb; PMID 16608856, 22596188
- PIP4K2A (phosphatidylinositol-5-phosphate 4-kinase type 2 alpha): DoRothEA, HTRIdb, PAZAR, ReMap; PMID 18414489
- NUP88: HTRIdb; PMID 18414489
- ARMCX3: HTRIdb; PMID 18414489
- MED13L: DoRothEA, ENCODE-proximal, HTRIdb, PAZAR, ReMap; PMID 18414489
- NPRL3: HTRIdb; PMID 18414489
- DENND5B: DoRothEA, HTRIdb, PAZAR; PMID 18414489
- ESR1: CollecTRI, DoRothEA, ExTRI, HTRIdb, NTNU.Curated, PAZAR, ReMap, TRRUST; PMID 15171726, 16288053, 16326419, 16464951, 16497810, 16507095, 16636675, 16679312 and 111 more
- CHRNA9: DoRothEA, KEGG-MEDICUS, PAZAR
- CDK11B: HTRIdb; PMID 18414489
- SLIT3: DoRothEA, ENCODE-proximal, PAZAR
- EPS15L1: DoRothEA, ENCODE-proximal, PAZAR, ReMap
- PMF1: DoRothEA, ENCODE-proximal, PAZAR
- MMP13: CollecTRI, DoRothEA, ExTRI, GEREDB, NTNU.Curated, PAZAR, TRRUST; PMID 16919424, 18358246, 19185056
- TMEM164: DoRothEA, HTRIdb, PAZAR, ReMap; PMID 18414489
- HSPE1: HTRIdb; PMID 18414489
- SERPIND1: DoRothEA, HTRIdb, PAZAR; PMID 18414489
- KDR: CollecTRI, DoRothEA, DoRothEA-A, ExTRI, HTRI, HTRIdb, PAZAR, TRRUST; PMID 16574784, 18006642
- HIGD1A: DoRothEA, HTRIdb, PAZAR; PMID 18414489
- NBPF15: CollecTRI, DoRothEA, DoRothEA-A, HTRI, HTRIdb, PAZAR; PMID 19376833
- CCL28: DoRothEA, ENCODE-proximal, PAZAR
- SGK3: CollecTRI, DoRothEA, ENCODE-proximal, ExTRI, HTRIdb, NTNU.Curated, PAZAR; PMID 21084382, 18414489
- LY6E: DoRothEA, HTRIdb, JASPAR, PAZAR; PMID 18414489
- SPARC: CollecTRI, DoRothEA, DoRothEA-A, HTRI, HTRIdb, PAZAR; PMID 20034404
- CSTF2 (cleavage stimulation factor subunit 2): HTRIdb; PMID 18414489
- VEPH1: DoRothEA, ENCODE-proximal, PAZAR
- SEC61B (SEC61 translocon subunit beta): CollecTRI, DoRothEA, DoRothEA-A, HTRI, HTRIdb, PAZAR; PMID 20034404
- LIF (LIF interleukin 6 family cytokine): ENCODE-proximal
- FBLN2: CollecTRI, DoRothEA, DoRothEA-A, HTRI, HTRIdb, PAZAR; PMID 20034404
- CYP1B1: CollecTRI, DoRothEA, DoRothEA-A, ExTRI, HOCOMOCO, HTRIdb, JASPAR, RegNetwork, TRED, TRRUST; PMID 15126349, 16010691, 17511620, 18414489, 22761658
- TOPORS: HTRIdb; PMID 18414489
- SEMA3C: DoRothEA, HTRIdb, PAZAR, ReMap; PMID 18414489
- ACYP1: HTRIdb; PMID 18414489
- FOXK1: DoRothEA, ENCODE-proximal, PAZAR, ReMap
- NUDCD1: ENCODE-proximal
- SLC25A36: DoRothEA, ENCODE-proximal, PAZAR
- GNG7: DoRothEA, HTRIdb, PAZAR; PMID 18414489
- ABCB10: CollecTRI, DoRothEA, HTRI, HTRIdb; PMID 20034404
- FFAR2: DoRothEA, HTRIdb, PAZAR; PMID 18414489
- SEMA4G: HTRIdb; PMID 18414489
- MB: CollecTRI, DoRothEA, DoRothEA-A, HOCOMOCO, HTRI, HTRIdb, PAZAR; PMID 20034404
- CASP7: DoRothEA, ENCODE-proximal, HOCOMOCO, JASPAR, PAZAR
- HAT1: HTRIdb; PMID 18414489
- PWP1: CollecTRI, DoRothEA, HTRI, HTRIdb; PMID 20034404
- CAPN2: CollecTRI, DoRothEA, DoRothEA-A, HTRI, HTRIdb, PAZAR; PMID 19376833
- F12: CollecTRI, DoRothEA, ExTRI, RegNetwork, SIGNOR, TRED, TRRUST; PMID 11459781, 9794469
- AMOTL2: DoRothEA, ENCODE-proximal, JASPAR, PAZAR
- NFATC3: HTRIdb; PMID 18414489
- LMOD1: HTRIdb; PMID 18414489
- IFT122: DoRothEA, HTRIdb, PAZAR, ReMap; PMID 18414489
- NFIB: CollecTRI, DoRothEA, DoRothEA-A, HTRIdb, IntAct, PAZAR, ReMap; PMID 18414489, 26153859
- UMPS: HTRIdb; PMID 18414489
- SPN: DoRothEA, HTRIdb, PAZAR; PMID 18414489
- FBP1: DoRothEA, HTRIdb, PAZAR; PMID 18414489
- CXXC5: DoRothEA, ENCODE-proximal, HTRIdb, PAZAR, ReMap; PMID 18414489
- POFUT2: HTRIdb; PMID 18414489
- CDC14A: ENCODE-proximal
- RHOBTB1: DoRothEA, HTRIdb, PAZAR; PMID 18414489
- VPS28 (VPS28 subunit of ESCRT-I): DoRothEA, HTRIdb, PAZAR; PMID 18414489
- SOS1: HTRIdb; PMID 18414489
- RHOBTB3: DoRothEA, HTRIdb, PAZAR, ReMap; PMID 18414489
- WWOX: DoRothEA, HTRIdb, PAZAR; PMID 18414489
- NUP210: DoRothEA, HTRIdb, PAZAR; PMID 18414489
- TRPV5: KEGG
- MYEOV: DoRothEA, ENCODE-proximal, PAZAR, ReMap
- SPATS2L: DoRothEA, HTRIdb, PAZAR, ReMap; PMID 18414489
- BMP4: DoRothEA, HTRIdb, PAZAR; PMID 18414489
- SLC7A5P2: DoRothEA, ENCODE-proximal, PAZAR
- RPL14: HTRIdb; PMID 18414489
- JARID2: DoRothEA, HTRIdb, PAZAR; PMID 18414489
- ARHGAP22: DoRothEA, HOCOMOCO, HTRIdb, PAZAR; PMID 18414489
- NRF1: CollecTRI, DoRothEA, DoRothEA-A, ExTRI, GEREDB, HTRI, HTRIdb, TRRUST; PMID 18048642, 21486948, 23892277
- IFRD2: ENCODE-proximal
- PTPN13: ENCODE-proximal
- CHEK2: HTRIdb; PMID 18414489
- KLF10 (KLF transcription factor 10): DoRothEA, HTRIdb, PAZAR; PMID 18414489
- FLT1: CollecTRI, DoRothEA, ExTRI, JASPAR, NTNU.Curated, TRRUST; PMID 15173272, 17242190, 20080630, 20422012
- RGS10: DoRothEA, ENCODE-proximal, PAZAR
- CD24: CollecTRI, DoRothEA, DoRothEA-A, ExTRI, HTRI, HTRIdb, TRRUST; PMID 18404683
- REXO2: DoRothEA, HTRIdb, PAZAR; PMID 18414489
- DPM2: HTRIdb; PMID 18414489
- NRIP1: CollecTRI, DoRothEA, ExTRI, HOCOMOCO, HTRIdb, JASPAR, PAZAR; PMID 10379892, 16391242, 20200160, 22071320, 18414489
- SLC47A2: DoRothEA, ENCODE-proximal, PAZAR
- TPD52L1: DoRothEA, HTRIdb, PAZAR, ReMap; PMID 18414489
- C4BPA: HTRIdb; PMID 18414489
- OTUD6B: DoRothEA, HOCOMOCO, HTRIdb, PAZAR; PMID 18414489
- PNPT1 (polyribonucleotide nucleotidyltransferase 1): DoRothEA, HTRIdb, PAZAR; PMID 18414489
- OXT: CollecTRI, DoRothEA, DoRothEA-A, ExTRI, GOA, PAZAR, RegNetwork, SIGNOR, TFactS, TRED, TRRUST; PMID 10411324, 12047722, 15842231, 19215399, 2108152, 6153132, 8076833, 9397958
- LGALS8: CollecTRI, DoRothEA, DoRothEA-A, HTRI, HTRIdb, PAZAR; PMID 20034404
- DCTPP1: HTRIdb; PMID 18414489
- CD86: CollecTRI, DoRothEA, DoRothEA-A, HTRI, HTRIdb, PAZAR; PMID 20034404
- RIPOR3: DoRothEA, HTRIdb, PAZAR, ReMap; PMID 18414489
- NSUN5P2 (NSUN5 pseudogene 2): HTRIdb; PMID 18414489
- PGM5: DoRothEA, HTRIdb, PAZAR; PMID 18414489
- COL9A3: DoRothEA, ENCODE-proximal, PAZAR
- UBE2T: DoRothEA, HTRIdb, PAZAR; PMID 18414489
- PELP1: CollecTRI, DoRothEA, ExTRI, RegNetwork, TRED, TRRUST; PMID 15087130, 19605405
- POC1B: DoRothEA, HTRIdb, PAZAR; PMID 18414489
- AOPEP: DoRothEA, HTRIdb, PAZAR; PMID 18414489
- HMGN1: CollecTRI, ExTRI, HTRIdb; PMID 17938209, 8700510, 18414489
- DLL1: DoRothEA, KEGG-MEDICUS, PAZAR
- RASSF8: DoRothEA, HTRIdb, PAZAR; PMID 18414489
- UGT1A4 (UDP glucuronosyltransferase family 1 member A4): CollecTRI, DoRothEA, ExTRI, GEREDB, SIGNOR, TRRUST; PMID 19546240
- THNSL1: ENCODE-proximal
- KRT7 (keratin 7): DoRothEA, HTRIdb, PAZAR; PMID 18414489
- ACSL3: DoRothEA, HTRIdb, PAZAR; PMID 18414489
- CCND1: CollecTRI, DoRothEA, DoRothEA-A, ExTRI, HTRIdb, IntAct, KEGG, NTNU.Curated, PAZAR, RegNetwork, SIGNOR, TFe, TRED, TRRUST; PMID 10500157, 11358796, 11410592, 11477579, 11844790, 11986316, 12554765, 12808053 and 30 more
- COX6C: DoRothEA, HTRIdb, PAZAR; PMID 18414489
- MGAT1: ENCODE-proximal
- POLD2: HTRIdb; PMID 18414489
- YWHAQ: CollecTRI, DoRothEA, PAZAR, TRRUST; PMID 22329840
- ZNF438 (zinc finger protein 438): DoRothEA, HTRIdb, PAZAR; PMID 18414489
- CTCF: DoRothEA, HTRIdb, PAZAR; PMID 18414489
- GSN: CollecTRI, DoRothEA, DoRothEA-A, HTRI, HTRIdb, PAZAR; PMID 20034404
- RCL1: DoRothEA, HTRIdb, PAZAR; PMID 18414489
- PLEKHO1: DoRothEA, HTRIdb, PAZAR; PMID 18414489
- INPP5F: DoRothEA, HTRIdb, PAZAR; PMID 18414489
- PSG9: DoRothEA, ENCODE-proximal, PAZAR
- STC2: CollecTRI, DoRothEA, ExTRI, HTRIdb, NTNU.Curated, PAZAR; PMID 17486082, 18414489
- SACS: DoRothEA, HTRIdb, PAZAR; PMID 18414489
- KCNK15: HTRIdb; PMID 18414489
- TMEM115: ENCODE-proximal
- POLRMT (RNA polymerase mitochondrial): DoRothEA, ENCODE-proximal, PAZAR
- SNRPA: HTRIdb; PMID 18414489
- EZR: DoRothEA, HTRIdb, PAZAR; PMID 18414489
- PCGF3: DoRothEA, HTRIdb, PAZAR; PMID 18414489
- GNRHR: CollecTRI, ExTRI, GEREDB, HTRIdb; PMID 12947046, 18414489
- TRPS1: CollecTRI, DoRothEA, ExTRI, HTRIdb, PAZAR, ReMap; PMID 23031797, 18414489
- FOXP1: CollecTRI, DoRothEA, DoRothEA-A, HTRIdb, PAZAR, ReMap, TRRUST; PMID 18414489, 21901488
- CLMB: DoRothEA, ENCODE-proximal, PAZAR
- ANP32B: HTRIdb; PMID 18414489
- AP1AR: HTRIdb; PMID 18414489
- SOX9: DoRothEA, HTRIdb, PAZAR, ReMap; PMID 18414489
- APRT (adenine phosphoribosyltransferase): CollecTRI, DoRothEA, HTRI, HTRIdb; PMID 20034404
- OTUD7B: DoRothEA, ENCODE-proximal, PAZAR
- SHFL: DoRothEA, ENCODE-proximal, PAZAR
- THY1: DoRothEA, ENCODE-proximal, PAZAR
- FEZ2: HTRIdb; PMID 18414489
- NR5A2: CollecTRI, DoRothEA, DoRothEA-A, ExTRI, HTRI, HTRIdb, NTNU.Curated, PAZAR, TRRUST; PMID 16091743, 19376833, 23911789
- CYRIA (CYFIP related Rac1 interactor A): DoRothEA, HTRIdb, PAZAR; PMID 18414489
- THOC5: DoRothEA, HTRIdb, PAZAR; PMID 18414489
- FLOT1: DoRothEA, ENCODE-proximal, PAZAR
- TDRD1: ENCODE-proximal
- CDK4: CollecTRI, DoRothEA, TRRUST; PMID 22179484
- CCNB1 (cyclin B1): HTRIdb; PMID 18414489
- PMAIP1: CollecTRI, DoRothEA, DoRothEA-A, ExTRI, HTRIdb, PAZAR, TRRUST; PMID 18414489, 22216287
- UIMC1: HTRIdb; PMID 18414489
- GREB1: CollecTRI, DoRothEA, DoRothEA-A, ENCODE-proximal, ExTRI, HTRIdb, IntAct, NTNU.Curated, PAZAR, ReMap, SIGNOR, TFe, TRRUST; PMID 17666587, 18414489, 20068169, 21907792, 21984905, 22359603, 23056300, 23403292 and 1 more
- FOSL1: CollecTRI, DoRothEA, DoRothEA-A, ExTRI, HTRI, HTRIdb, NTNU.Curated, PAZAR; PMID 20034404, 22514284
- SNX24: DoRothEA, HTRIdb, PAZAR; PMID 18414489
- MICOS10: DoRothEA, ENCODE-proximal, HOCOMOCO, PAZAR
- RAN: HTRIdb; PMID 18414489
- UNK: ENCODE-proximal
- EIF2S1: HTRIdb; PMID 18414489
- SYT12: DoRothEA, HTRIdb, PAZAR, ReMap; PMID 18414489
- PRUNE1: CollecTRI, DoRothEA, HTRI, HTRIdb; PMID 19376833
- XRCC2: DoRothEA, HTRIdb, PAZAR; PMID 18414489
- DLG5: DoRothEA, HTRIdb, JASPAR, PAZAR; PMID 18414489
- RUNX2 (RUNX family transcription factor 2): CollecTRI, DoRothEA, PAZAR, RegNetwork, TRED, TRRUST; PMID 11604227
- PTPRG: CollecTRI, DoRothEA, DoRothEA-A, HTRIdb, PAZAR, RegNetwork, TRED; PMID 18414489
- GAL: CollecTRI, ExTRI, PAZAR; PMID 9348190
- SP1: CollecTRI, DoRothEA, ExTRI, HOCOMOCO, RegNetwork, TRED, TRRUST; PMID 15084343, 15691879, 19652226
- HBQ1: HTRIdb; PMID 18414489
- CCDC181: HTRIdb; PMID 18414489
- BCL2: ARACNe-GTEx, CollecTRI, DoRothEA, DoRothEA-A, ExTRI, HTRI, HTRIdb, KEGG, PAZAR, TRRUST; PMID 10542244, 11261829, 18414489, 19148464, 19160418, 20664923, 21841772, 9306964
- RARA: CollecTRI, DoRothEA, DoRothEA-A, ENCODE-proximal, ExTRI, GEREDB, GOA, HTRIdb, KEGG, PAZAR, ReMap, RegNetwork, TRED, TRRUST; PMID 10076999, 11038749, 15831516, 15870697, 18414489, 8300756, 8732679, 8912864 and 1 more
- YIF1B: HTRIdb; PMID 18414489
- CRHBP: CollecTRI, DoRothEA, ExTRI, GOA, PAZAR, RegNetwork, TRED, TRRUST; PMID 15345745
- TARBP2: ENCODE-proximal
- LMNB2: DoRothEA, HTRIdb, PAZAR; PMID 18414489
- TMEM45B: DoRothEA, ENCODE-proximal, PAZAR
- RET: ARACNe-GTEx, CollecTRI, DoRothEA, ExTRI, PAZAR, ReMap, TRRUST; PMID 21737465, 21947652, 22878616
- ATG2B: HTRIdb; PMID 18414489
- LAMA3: DoRothEA, HTRIdb, PAZAR; PMID 18414489
- DSCC1: HTRIdb; PMID 18414489
- DNPEP: DoRothEA, HTRIdb, PAZAR; PMID 18414489
- ACTR1A: ENCODE-proximal
- CLASRP: CollecTRI, DoRothEA, HTRI, HTRIdb; PMID 20034404
- URM1: HTRIdb; PMID 18414489
- EEIG1: DoRothEA, HTRIdb, PAZAR, ReMap; PMID 18414489
- H1-4: HTRIdb; PMID 18414489
- PDE4DIP: DoRothEA, HTRIdb, PAZAR; PMID 18414489
- RFC3: DoRothEA, HTRIdb, PAZAR; PMID 18414489
- HIPK2 (homeodomain interacting protein kinase 2): DoRothEA, HTRIdb, PAZAR, ReMap; PMID 18414489
- INHBA: CollecTRI, DoRothEA, ExTRI, HTRIdb, PAZAR; PMID 17951260, 19763504, 18414489
- FMN1: DoRothEA, ENCODE-proximal, HOCOMOCO, JASPAR, PAZAR
- CCND3: KEGG-MEDICUS
- BRCA1: CollecTRI, DoRothEA, ExTRI, NTNU.Curated, TRRUST; PMID 11782371, 16229810, 16489025, 17922032
- TNFSF8: DoRothEA, HTRIdb, PAZAR; PMID 18414489
- MCMDC2: HTRIdb; PMID 18414489
- SOX3: DoRothEA, HTRIdb, PAZAR; PMID 18414489
- INTS9: ENCODE-proximal
- DYNC2H1: DoRothEA, ENCODE-proximal, PAZAR
- MYH2 (myosin heavy chain 2): HTRIdb; PMID 18414489
- ELOVL2: HTRIdb; PMID 18414489
- SLC38A1: DoRothEA, HTRIdb, PAZAR, ReMap; PMID 18414489
- H2AC18 (H2A clustered histone 18): HTRIdb; PMID 18414489
- PRLH: DoRothEA, ENCODE-proximal, PAZAR
- ZNF217: DoRothEA, HTRIdb, PAZAR, ReMap; PMID 18414489
- ITGA2: CollecTRI, DoRothEA, DoRothEA-A, HTRIdb, PAZAR, RegNetwork, TRED; PMID 18414489
- PGR: ARACNe-GTEx, CollecTRI, DoRothEA, DoRothEA-A, ExTRI, HTRI, HTRIdb, KEGG, NTNU.Curated, PAZAR, RegNetwork, SIGNOR, TRED, TRRUST; PMID 10835496, 10894148, 11000528, 12446585, 12554765, 12706304, 12761896, 12829318 and 12 more
- NRP1: DoRothEA, HTRIdb, PAZAR, ReMap; PMID 18414489
- MDM2: CollecTRI, DoRothEA, ExTRI, RegNetwork, TRED, TRRUST; PMID 12750288, 12897156, 17166846, 19578757, 21169420, 22787161, 8324731
- LDB1 (LIM domain binding 1): DoRothEA, ENCODE-proximal, JASPAR, PAZAR
- AR: ARACNe-GTEx, CollecTRI, DoRothEA, ExTRI, PAZAR, SIGNOR, TRRUST; PMID 11000528, 22391641, 8299561
- NDUFS6: DoRothEA, HTRIdb, PAZAR; PMID 18414489
- MKNK1 (MAPK interacting serine/threonine kinase 1): HTRIdb; PMID 18414489
- KRT80: DoRothEA, ENCODE-proximal, PAZAR
- MYC: CollecTRI, DoRothEA, DoRothEA-A, ExTRI, HTRI, HTRIdb, IntAct, KEGG, NTNU.Curated, PAZAR, Pavlidis2021, RegNetwork, SIGNOR, TRED, TRRUST; PMID 11517191, 14722073, 15073177, 18193094, 18414489, 19569049, 21505052, 21835891 and 3 more
- H4C9: DoRothEA, HTRIdb, PAZAR; PMID 18414489
- KPNB1: DoRothEA, HTRIdb, PAZAR; PMID 18414489
- MICB: CollecTRI, DoRothEA, PAZAR, TRRUST; PMID 23527639
- MS4A7: ENCODE-proximal
- PRMT5: HTRIdb; PMID 18414489
- MTHFD1: HTRIdb; PMID 18414489
- PTMA: CollecTRI, DoRothEA, ExTRI, PAZAR, RegNetwork, TRED, TRRUST; PMID 10938099, 11459795, 12149645
- NR2F6: DoRothEA, ENCODE-proximal, PAZAR
- RAPGEF3: ENCODE-proximal
- TSKU: DoRothEA, HTRIdb, PAZAR; PMID 18414489
- CD2: HTRIdb; PMID 18414489
- RIOK3: DoRothEA, HTRIdb, PAZAR; PMID 18414489
- NEDD9 (neural precursor cell expressed, developmentally down-regulated 9): DoRothEA, ENCODE-proximal, PAZAR, ReMap
- ALPP: DoRothEA, ENCODE-proximal, PAZAR
- SLC48A1: DoRothEA, ENCODE-proximal, PAZAR
- VEGFA: CollecTRI, DoRothEA, DoRothEA-A, ExTRI, HTRI, HTRIdb, PAZAR, TRRUST; PMID 10866309, 10995484, 12208749, 12400015, 14647449, 15774498, 16249470, 16267616 and 5 more
- FREM2: DoRothEA, ENCODE-proximal, PAZAR
- PSMG1: HTRIdb; PMID 18414489
- RAP1GAP: DoRothEA, HTRIdb, PAZAR, ReMap; PMID 18414489
- ZBTB40: DoRothEA, ENCODE-proximal, PAZAR, ReMap
- PIP4P2: DoRothEA, HTRIdb, PAZAR; PMID 18414489
- DMWD: ENCODE-proximal
- STK11: CollecTRI, DoRothEA, ExTRI, HTRIdb, NTNU.Curated, PAZAR, ReMap; PMID 21689749, 22226967, 18414489
- RABEP1: HTRIdb; PMID 18414489
- GNL3L: DoRothEA, HTRIdb, PAZAR; PMID 18414489
- KCND3: DoRothEA, HTRIdb, PAZAR; PMID 18414489
- MECP2: CollecTRI, DoRothEA, ExTRI, HTRIdb, PAZAR; PMID 21281495, 18414489
- USP6: HTRIdb; PMID 18414489
- PTPN18: DoRothEA, HTRIdb, PAZAR; PMID 18414489
- FOSL2: DoRothEA, HTRIdb, PAZAR; PMID 18414489
- MORF4L2: DoRothEA, HTRIdb, PAZAR; PMID 18414489
- EGF: CollecTRI, DoRothEA, ExTRI, KEGG, KEGG-MEDICUS, PAZAR, RegNetwork, TRED; PMID 10894157, 15075211, 19423651, 20889718, 8770893
- RPS21: DoRothEA, ENCODE-proximal, PAZAR
- SSBP4: DoRothEA, HTRIdb, PAZAR; PMID 18414489
- HOXC6: CollecTRI, ExTRI, HTRIdb, NTNU.Curated; PMID 21683083, 18414489
- RILPL2: ENCODE-proximal
- ODF2: CollecTRI, DoRothEA, HOCOMOCO, HTRI, HTRIdb; PMID 20034404
- SRSF1: DoRothEA, HTRIdb, PAZAR; PMID 18414489
- NAA40: HTRIdb; PMID 18414489
- SOD1: HTRIdb; PMID 18414489
- RAMP3: DoRothEA, HTRIdb, PAZAR; PMID 18414489
- FKBP8: HTRIdb; PMID 18414489
- ANAPC5: HTRIdb; PMID 18414489
- CUEDC1: DoRothEA, ENCODE-proximal, HOCOMOCO, PAZAR, ReMap
- C1QBP: HTRIdb; PMID 18414489
- BCAS1: DoRothEA, HTRIdb, PAZAR, ReMap; PMID 18414489
- NDUFS3: ENCODE-proximal
- CD58: DoRothEA, HTRIdb, PAZAR; PMID 18414489
- BARD1: CollecTRI, DoRothEA, HTRI, HTRIdb; PMID 17275994
- HBA1: HTRIdb; PMID 18414489
- PRL: CollecTRI, DoRothEA, DoRothEA-A, ExTRI, HTRI, HTRIdb, NTNU.Curated, PAZAR; PMID 10830306, 18022314, 2082192, 3481434, 7649480, 9259323
- CXCL12: ARACNe-GTEx, CollecTRI, CytReg, DoRothEA, GOA, PAZAR, RegNetwork, TRED, TRRUST; PMID 18563714
- SIAH2: CollecTRI, DoRothEA, ENCODE-proximal, ExTRI, HTRIdb, PAZAR; PMID 16141343, 18414489
- MPHOSPH9: HTRIdb; PMID 18414489
- CA6: DoRothEA, HTRIdb, PAZAR; PMID 18414489
- USP5: DoRothEA, ENCODE-proximal, PAZAR
- E2F1: CollecTRI, DoRothEA, ExTRI, NTNU.Curated, PAZAR, RegNetwork, TFactS, TRED, TRRUST; PMID 10446910, 12697671, 20215421, 22791811
- PGPEP1 (pyroglutamyl-peptidase I): DoRothEA, ENCODE-proximal, PAZAR
- CASTOR3P: DoRothEA, HTRIdb, PAZAR; PMID 18414489
- PALLD: DoRothEA, ENCODE-proximal, PAZAR, ReMap
- TRIM16: CollecTRI, DoRothEA, DoRothEA-A, HTRI, HTRIdb, PAZAR; PMID 20034404
- CROCCP2: DoRothEA, ENCODE-proximal, PAZAR
- DLG4: ENCODE-proximal
- OSGIN1: DoRothEA, ENCODE-proximal, PAZAR
- GLA: HTRIdb; PMID 18414489
- GET4: DoRothEA, ENCODE-proximal, PAZAR
- SLC25A10: ENCODE-proximal
- ENO1: DoRothEA, HTRIdb, PAZAR; PMID 18414489
- ADCYAP1: CollecTRI, DoRothEA, HTRI, HTRIdb; PMID 20034404
- CISH: CollecTRI, DoRothEA, ENCODE-proximal, ExTRI, PAZAR; PMID 9520467
- CAD: CollecTRI, DoRothEA, DoRothEA-A, ExTRI, HTRI, HTRIdb, RegNetwork, TRED; PMID 12746293, 16675542
- KEAP1 (kelch like ECH associated protein 1): DoRothEA, ENCODE-proximal, PAZAR
- FBRS: DoRothEA, ENCODE-proximal, PAZAR
- FAM107B: DoRothEA, HTRIdb, PAZAR; PMID 18414489
- MIS12: HTRIdb; PMID 18414489
- SLC25A6: HTRIdb; PMID 18414489
- TOB1: DoRothEA, ENCODE-proximal, HTRIdb, PAZAR; PMID 18414489
- VIT: DoRothEA, HTRIdb, PAZAR; PMID 18414489
- PLOD2: DoRothEA, HTRIdb, PAZAR; PMID 18414489
- RBP5 (retinol binding protein 5): ENCODE-proximal
- EDN3: CollecTRI, DoRothEA, DoRothEA-A, HTRI, HTRIdb, PAZAR; PMID 20034404
- HSPB1 (heat shock protein family B (small) member 1): CollecTRI, DoRothEA, ENCODE-proximal, ExTRI, PAZAR, ReMap, RegNetwork, TRED, TRRUST; PMID 10960840, 11174852, 15833836, 8923463
- TNK2: DoRothEA, ENCODE-proximal, PAZAR
- XRCC3: DoRothEA, HTRIdb, PAZAR; PMID 18414489
- SH3BP5: DoRothEA, HTRIdb, PAZAR, ReMap; PMID 18414489
- NME4: HTRIdb; PMID 18414489
- PGCKA1: ENCODE-proximal
- CEP55: HTRIdb; PMID 18414489
- ENKUR: ENCODE-proximal
- MSMB: DoRothEA, ENCODE-proximal, HTRIdb, PAZAR; PMID 18414489
- PDE4B (phosphodiesterase 4B): DoRothEA, HTRIdb, PAZAR; PMID 18414489
- SECTM1 (secreted and transmembrane 1): DoRothEA, ENCODE-proximal, PAZAR
- GNB1: CollecTRI, DoRothEA, ExTRI, HTRIdb, PAZAR; PMID 19170076, 18414489
- B3GALNT1: DoRothEA, HOCOMOCO, HTRIdb, PAZAR; PMID 18414489
- CLSTN3 (calsyntenin 3): ENCODE-proximal
- CYP4B1: DoRothEA, HTRIdb, PAZAR; PMID 18414489
- CLDN4: CollecTRI, DoRothEA, DoRothEA-A, HTRI, HTRIdb, PAZAR, ReMap; PMID 20034404
- CCDC163: ENCODE-proximal
- DDX49 (DEAD-box helicase 49): HTRIdb; PMID 18414489
- TONSL: DoRothEA, HTRIdb, PAZAR; PMID 18414489
- EP400: DoRothEA, HTRIdb, PAZAR; PMID 18414489
- IDS: DoRothEA, HTRIdb, PAZAR; PMID 18414489
